Organism: Homo sapiens
Category: Drug Action

## Compounds and other labels in the diagram
Apomorphine

Pathway: Apomorphine Drug Metabolism Action Pathway (PW144826)